# Hydrophilic petrolatum (JP19)
KEGG drug D05332
Also called: Petrolatum, hydrophilic

Properties:
* Component: White beewax, Stearyl alcohol, Cholesterol, White petrolatum

Efficacy:
* Pharmaceutic aid (ointment base), Protectant (topical)

Classification:
* Therapeutic category of drugs in Japan > 7  Agents not mainly for therapeutic purpose > 71  Dispensing medicines > 712  Ointment bases > 7121  Oil bases
* Risk category of Japanese OTC drugs > Third-class OTC drugs > Inorganic and organic chemicals > Vaseline
* Drugs listed in the Japanese Pharmacopoeia > Chemicals

Comment:
* Therapeutic category: 7121
* Product: D05332<JP>

Cross-references:
* CAS: 8027-64-3
* PubChem: 17398285
